ModelSEED model template for human. Each reaction is followed by the functional roles that bring it into a model.

NADPH + H+ + 4-methyl-trans-hex-2-enoyl-ACP => NADP + 4-methyl-hexanoyl-ACP (rxn05362; conditional)
  requires: Enoyl-[acyl-carrier-protein] reductase [NADPH] (EC 1.3.1.10)
NADPH + H+ + 6-methyl-trans-oct-2-enoyl-ACP => NADP + 6-methyl-octanoyl-ACP (rxn05366; conditional)
  requires: Enoyl-[acyl-carrier-protein] reductase [NADPH] (EC 1.3.1.10)
NADPH + H+ + 8-methyl-trans-dec-2-enoyl-ACP => NADP + 8-methyl-decanoyl-ACP (rxn05370; conditional)
  requires: Enoyl-[acyl-carrier-protein] reductase [NADPH] (EC 1.3.1.10)
NADPH + H+ + 10-methyl-trans-dodec-2-enoyl-ACP => NADP + 10-methyl-dodecanoyl-ACP (rxn05374; conditional)
  requires: Enoyl-[acyl-carrier-protein] reductase [NADPH] (EC 1.3.1.10)
NADPH + H+ + 12-methyl-trans-tetra-dec-2-enoyl-ACP => NADP + 12-methyl-tetra-decanoyl-ACP (rxn05378; conditional)
  requires: Enoyl-[acyl-carrier-protein] reductase [NADPH] (EC 1.3.1.10)
NADPH + H+ + 14-methyl-trans-hexa-dec-2-enoyl-ACP => NADP + 14-methyl-hexa-decanoyl-ACP (rxn05382; conditional)
  requires: Enoyl-[acyl-carrier-protein] reductase [NADPH] (EC 1.3.1.10)
NADPH + H+ + 5-methyl-trans-hex-2-enoyl-ACP => NADP + 5-methyl-hexanoyl-ACP (rxn05387; conditional)
  requires: Enoyl-[acyl-carrier-protein] reductase [NADPH] (EC 1.3.1.10)
NADPH + H+ + 7-methyl-trans-oct-2-enoyl-ACP => NADP + 7-methyl-octanoyl-ACP (rxn05391; conditional)
  requires: Enoyl-[acyl-carrier-protein] reductase [NADPH] (EC 1.3.1.10)
NADPH + H+ + 9-methyl-trans-dec-2-enoyl-ACP => NADP + 9-methyl-decanoyl-ACP (rxn05395; conditional)
  requires: Enoyl-[acyl-carrier-protein] reductase [NADPH] (EC 1.3.1.10)
NADPH + H+ + 11-methyl-trans-dodec-2-enoyl-ACP => NADP + 11-methyl-dodecanoyl-ACP (rxn05399; conditional)
  requires: Enoyl-[acyl-carrier-protein] reductase [NADPH] (EC 1.3.1.10)
NADPH + H+ + 13-methyl-trans-tetra-dec-2-enoyl-ACP => NADP + 13-methyl-tetra-decanoyl-ACP (rxn05403; conditional)
  requires: Enoyl-[acyl-carrier-protein] reductase [NADPH] (EC 1.3.1.10)
NADPH + H+ + 15-methyl-trans-hexa-dec-2-enoyl-ACP => NADP + 15-methyl-hexa-decanoyl-ACP (rxn05407; conditional)
  requires: Enoyl-[acyl-carrier-protein] reductase [NADPH] (EC 1.3.1.10)
NADPH + H+ + 4-methyl-trans-pent-2-enoyl-ACP => NADP + 4-methyl-pentanoyl-ACP (rxn05412; conditional)
  requires: Enoyl-[acyl-carrier-protein] reductase [NADPH] (EC 1.3.1.10)
NADPH + H+ + 6-methyl-trans-hept-2-enoyl-ACP => NADP + 6-methyl-heptanoyl-ACP (rxn05416; conditional)
  requires: Enoyl-[acyl-carrier-protein] reductase [NADPH] (EC 1.3.1.10)
NADPH + H+ + 8-methyl-trans-non-2-enoyl-ACP => NADP + 8-methyl-nonanoyl-ACP (rxn05420; conditional)
  requires: Enoyl-[acyl-carrier-protein] reductase [NADPH] (EC 1.3.1.10)
NADPH + H+ + 10-methyl-trans-undec-2-enoyl-ACP => NADP + 10-methyl-undecanoyl-ACP (rxn05424; conditional)
  requires: Enoyl-[acyl-carrier-protein] reductase [NADPH] (EC 1.3.1.10)
NADPH + H+ + 12-methyl-trans-tridec-2-enoyl-ACP => NADP + 12-methyl-tridecanoyl-ACP (rxn05428; conditional)
  requires: Enoyl-[acyl-carrier-protein] reductase [NADPH] (EC 1.3.1.10)
NADPH + H+ + 14-methyl-trans-pentadec-2-enoyl-ACP => NADP + 14-methyl-pentadecanoyl-ACP (rxn05432; conditional)
  requires: Enoyl-[acyl-carrier-protein] reductase [NADPH] (EC 1.3.1.10)
NADH + H+ + 4-methyl-trans-hex-2-enoyl-ACP => NAD + 4-methyl-hexanoyl-ACP (rxn05433; conditional)
  requires: Enoyl-[acyl-carrier-protein] reductase [NADH] (EC 1.3.1.9)
NADH + H+ + 6-methyl-trans-oct-2-enoyl-ACP => NAD + 6-methyl-octanoyl-ACP (rxn05434; conditional)
  requires: Enoyl-[acyl-carrier-protein] reductase [NADH] (EC 1.3.1.9)
NADH + H+ + 8-methyl-trans-dec-2-enoyl-ACP => NAD + 8-methyl-decanoyl-ACP (rxn05435; conditional)
  requires: Enoyl-[acyl-carrier-protein] reductase [NADH] (EC 1.3.1.9)
NADH + H+ + 10-methyl-trans-dodec-2-enoyl-ACP => NAD + 10-methyl-dodecanoyl-ACP (rxn05436; conditional)
  requires: Enoyl-[acyl-carrier-protein] reductase [NADH] (EC 1.3.1.9)
NADH + H+ + 12-methyl-trans-tetra-dec-2-enoyl-ACP => NAD + 12-methyl-tetra-decanoyl-ACP (rxn05437; conditional)
  requires: Enoyl-[acyl-carrier-protein] reductase [NADH] (EC 1.3.1.9)
NADH + H+ + 14-methyl-trans-hexa-dec-2-enoyl-ACP => NAD + 14-methyl-hexa-decanoyl-ACP (rxn05438; conditional)
  requires: Enoyl-[acyl-carrier-protein] reductase [NADH] (EC 1.3.1.9)
NADH + H+ + 5-methyl-trans-hex-2-enoyl-ACP => NAD + 5-methyl-hexanoyl-ACP (rxn05439; conditional)
  requires: Enoyl-[acyl-carrier-protein] reductase [NADH] (EC 1.3.1.9)
NADH + H+ + 7-methyl-trans-oct-2-enoyl-ACP => NAD + 7-methyl-octanoyl-ACP (rxn05440; conditional)
  requires: Enoyl-[acyl-carrier-protein] reductase [NADH] (EC 1.3.1.9)
NADH + H+ + 9-methyl-trans-dec-2-enoyl-ACP => NAD + 9-methyl-decanoyl-ACP (rxn05441; conditional)
  requires: Enoyl-[acyl-carrier-protein] reductase [NADH] (EC 1.3.1.9)
NADH + H+ + 11-methyl-trans-dodec-2-enoyl-ACP => NAD + 11-methyl-dodecanoyl-ACP (rxn05442; conditional)
  requires: Enoyl-[acyl-carrier-protein] reductase [NADH] (EC 1.3.1.9)
NADH + H+ + 13-methyl-trans-tetra-dec-2-enoyl-ACP => NAD + 13-methyl-tetra-decanoyl-ACP (rxn05443; conditional)
  requires: Enoyl-[acyl-carrier-protein] reductase [NADH] (EC 1.3.1.9)
NADH + H+ + 15-methyl-trans-hexa-dec-2-enoyl-ACP => NAD + 15-methyl-hexa-decanoyl-ACP (rxn05444; conditional)
  requires: Enoyl-[acyl-carrier-protein] reductase [NADH] (EC 1.3.1.9)
NADH + H+ + 4-methyl-trans-pent-2-enoyl-ACP => NAD + 4-methyl-pentanoyl-ACP (rxn05445; conditional)
  requires: Enoyl-[acyl-carrier-protein] reductase [NADH] (EC 1.3.1.9)
NADH + H+ + 6-methyl-trans-hept-2-enoyl-ACP => NAD + 6-methyl-heptanoyl-ACP (rxn05446; conditional)
  requires: Enoyl-[acyl-carrier-protein] reductase [NADH] (EC 1.3.1.9)
NADH + H+ + 8-methyl-trans-non-2-enoyl-ACP => NAD + 8-methyl-nonanoyl-ACP (rxn05447; conditional)
  requires: Enoyl-[acyl-carrier-protein] reductase [NADH] (EC 1.3.1.9)
NADH + H+ + 10-methyl-trans-undec-2-enoyl-ACP => NAD + 10-methyl-undecanoyl-ACP (rxn05448; conditional)
  requires: Enoyl-[acyl-carrier-protein] reductase [NADH] (EC 1.3.1.9)
NADH + H+ + 12-methyl-trans-tridec-2-enoyl-ACP => NAD + 12-methyl-tridecanoyl-ACP (rxn05449; conditional)
  requires: Enoyl-[acyl-carrier-protein] reductase [NADH] (EC 1.3.1.9)
NADH + H+ + 14-methyl-trans-pentadec-2-enoyl-ACP => NAD + 14-methyl-pentadecanoyl-ACP (rxn05450; conditional)
  requires: Enoyl-[acyl-carrier-protein] reductase [NADH] (EC 1.3.1.9)
NADPH + H+ + trans-Octodec-2-enoyl-ACP => NADP + Octodecanoyl-ACP (rxn05463; conditional)
  requires: Enoyl-[acyl-carrier-protein] reductase [NADPH] (EC 1.3.1.10)
NADH + H+ + trans-Octodec-2-enoyl-ACP => NAD + Octodecanoyl-ACP (rxn05464; conditional)
  requires: Enoyl-[acyl-carrier-protein] reductase [NADH] (EC 1.3.1.9)
H2O + CDP-1,2-didodecanoylglycerol => CMP + H+ + 1,2-didodecanoyl-sn-glycerol 3-phosphate (rxn08199; conditional)
  requires: CDP-diacylglycerol pyrophosphatase (EC 3.6.1.26)
H2O + CDP-1,2-ditetradecanoylglycerol => CMP + H+ + 1,2-ditetradecanoyl-sn-glycerol 3-phosphate (rxn08200; conditional)
  requires: CDP-diacylglycerol pyrophosphatase (EC 3.6.1.26)
H2O + CDP-1,2-ditetradec-7-enoylglycerol => CMP + H+ + 1,2-ditetradec-7-enoyl-sn-glycerol 3-phosphate (rxn08201; conditional)
  requires: CDP-diacylglycerol pyrophosphatase (EC 3.6.1.26)
H2O + CDP-1,2-dihexadecanoylglycerol => CMP + H+ + 1,2-dihexadecanoyl-sn-glycerol 3-phosphate (rxn08202; conditional)
  requires: CDP-diacylglycerol pyrophosphatase (EC 3.6.1.26)
H2O + CDP-1,2-dihexadec-9-enoylglycerol => CMP + H+ + 1,2-dihexadec-9-enoyl-sn-glycerol 3-phosphate (rxn08203; conditional)
  requires: CDP-diacylglycerol pyrophosphatase (EC 3.6.1.26)
H2O + CDP-1,2-dioctadecanoylglycerol => CMP + H+ + 1,2-dioctadecanoyl-sn-glycerol 3-phosphate (rxn08204; conditional)
  requires: CDP-diacylglycerol pyrophosphatase (EC 3.6.1.26)
H2O + CDP-1,2-dioctadec-11-enoylglycerol => CMP + H+ + 1,2-dioctadec-11-enoyl-sn-glycerol 3-phosphate (rxn08205; conditional)
  requires: CDP-diacylglycerol pyrophosphatase (EC 3.6.1.26)
Carnitinyl-CoA <=> H2O + crotonobetainyl-CoA (rxn08258; conditional)
  requires: Carnitinyl-CoA dehydratase (EC 4.2.1.-)
ATP + 1,2-Diacyl-sn-glycerol didodecanoyl <=> ADP + 1,2-didodecanoyl-sn-glycerol 3-phosphate (rxn08294; conditional)
  requires: Diacylglycerol kinase (EC 2.7.1.107)
ATP + 1,2-Diacyl-sn-glycerol ditetradecanoyl <=> ADP + 1,2-ditetradecanoyl-sn-glycerol 3-phosphate (rxn08295; conditional)
  requires: Diacylglycerol kinase (EC 2.7.1.107)
ATP + 1,2-Diacyl-sn-glycerol ditetradec-7-enoyl <=> ADP + 1,2-ditetradec-7-enoyl-sn-glycerol 3-phosphate (rxn08296; conditional)
  requires: Diacylglycerol kinase (EC 2.7.1.107)
ATP + 1,2-Diacyl-sn-glycerol dihexadecanoyl <=> ADP + 1,2-dihexadecanoyl-sn-glycerol 3-phosphate (rxn08297; conditional)
  requires: Diacylglycerol kinase (EC 2.7.1.107)
ATP + 1,2-Diacyl-sn-glycerol dihexadec-9-enoyl <=> ADP + 1,2-dihexadec-9-enoyl-sn-glycerol 3-phosphate (rxn08298; conditional)
  requires: Diacylglycerol kinase (EC 2.7.1.107)
ATP + 1,2-Diacyl-sn-glycerol dioctadecanoyl <=> ADP + 1,2-dioctadecanoyl-sn-glycerol 3-phosphate (rxn08299; conditional)
  requires: Diacylglycerol kinase (EC 2.7.1.107)
ATP + 1,2-Diacyl-sn-glycerol dioctadec-11-enoyl <=> ADP + 1,2-dioctadec-11-enoyl-sn-glycerol 3-phosphate (rxn08300; conditional)
  requires: Diacylglycerol kinase (EC 2.7.1.107)
ATP + 1,2-Diisoheptadecanoyl-sn-glycerol <=> ADP + 1,2-diisoheptadecanoyl-sn-glycerol 3-phosphate (rxn10253; conditional)
  requires: Diacylglycerol kinase (EC 2.7.1.107)
ATP + 1,2-Dianteisoheptadecanoyl-sn-glycerol <=> ADP + 1,2-dianteisoheptadecanoyl-sn-glycerol 3-phosphate (rxn10254; conditional)
  requires: Diacylglycerol kinase (EC 2.7.1.107)
ATP + 1,2-Diisotetradecanoyl-sn-glycerol <=> ADP + 1,2-diisotetradecanoyl-sn-glycerol 3-phosphate (rxn10255; conditional)
  requires: Diacylglycerol kinase (EC 2.7.1.107)
ATP + 1,2-Diisopentadecanoyl-sn-glycerol <=> ADP + 1,2-diisopentadecanoyl-sn-glycerol 3-phosphate (rxn10256; conditional)
  requires: Diacylglycerol kinase (EC 2.7.1.107)
ATP + 1,2-Dianteisopentadecanoyl-sn-glycerol <=> ADP + 1,2-dianteisopentadecanoyl-sn-glycerol 3-phosphate (rxn10257; conditional)
  requires: Diacylglycerol kinase (EC 2.7.1.107)
ATP + 1,2-Diisohexadecanoyl-sn-glycerol <=> ADP + 1,2-diisohexadecanoyl-sn-glycerol 3-phosphate (rxn10258; conditional)
  requires: Diacylglycerol kinase (EC 2.7.1.107)
H2O + Diisoheptadecanoylphosphatidylglycerophosphate => Phosphate + H+ + Diisoheptadecanoylphosphatidylglycerol (rxn10265; conditional)
  requires: Phosphatidylglycerophosphatase A (EC 3.1.3.27) OR Phosphatidylglycerophosphatase B (EC 3.1.3.27)
2 Diisoheptadecanoylphosphatidylglycerol <=> Glycerol + Isoheptadecanoylcardiolipin (B. subtilis) (rxn10337; conditional)
  requires: Cardiolipin synthetase (EC 2.7.8.-)
H2O + Dianteisoheptadecanoylphosphatidylglycerophosphate => Phosphate + H+ + Dianteisoheptadecanoylphosphatidylglycerol (rxn10266; conditional)
  requires: Phosphatidylglycerophosphatase A (EC 3.1.3.27) OR Phosphatidylglycerophosphatase B (EC 3.1.3.27)
2 Dianteisoheptadecanoylphosphatidylglycerol <=> Glycerol + Anteisoheptadecanoylcardiolipin (B. subtilis) (rxn10338; conditional)
  requires: Cardiolipin synthetase (EC 2.7.8.-)
H2O + Diisotetradecanoylphosphatidylglycerophosphate => Phosphate + H+ + Diisotetradecanoylphosphatidylglycerol (rxn10267; conditional)
  requires: Phosphatidylglycerophosphatase A (EC 3.1.3.27) OR Phosphatidylglycerophosphatase B (EC 3.1.3.27)
2 Diisotetradecanoylphosphatidylglycerol <=> Glycerol + Isotetradecanoylcardiolipin (B. subtilis) (rxn10339; conditional)
  requires: Cardiolipin synthetase (EC 2.7.8.-)
H2O + Diisopentadecanoylphosphatidylglycerophosphate => Phosphate + H+ + Diisopentadecanoylphosphatidylglycerol (rxn10268; conditional)
  requires: Phosphatidylglycerophosphatase A (EC 3.1.3.27) OR Phosphatidylglycerophosphatase B (EC 3.1.3.27)
2 Diisopentadecanoylphosphatidylglycerol <=> Glycerol + Isopentadecanoylcardiolipin (B. subtilis) (rxn10340; conditional)
  requires: Cardiolipin synthetase (EC 2.7.8.-)
H2O + Dianteisopentadecanoylphosphatidylglycerophosphate => Phosphate + H+ + Dianteisopentadecanoylphosphatidylglycerol (rxn10269; conditional)
  requires: Phosphatidylglycerophosphatase A (EC 3.1.3.27) OR Phosphatidylglycerophosphatase B (EC 3.1.3.27)
2 Dianteisopentadecanoylphosphatidylglycerol <=> Glycerol + Anteisopentadecanoylcardiolipin (B. subtilis) (rxn10341; conditional)
  requires: Cardiolipin synthetase (EC 2.7.8.-)
H2O + Diisohexadecanoylphosphatidylglycerophosphate => Phosphate + H+ + Diisohexadecanoylphosphatidylglycerol (rxn10270; conditional)
  requires: Phosphatidylglycerophosphatase A (EC 3.1.3.27) OR Phosphatidylglycerophosphatase B (EC 3.1.3.27)
2 Diisohexadecanoylphosphatidylglycerol <=> Glycerol + Isohexadecanoylcardiolipin (B. subtilis) (rxn10342; conditional)
  requires: Cardiolipin synthetase (EC 2.7.8.-)
2 Phosphatidylglycerol dihexadecanoyl <=> Glycerol + Palmitoylcardiolipin (B. subtilis) (rxn10334; conditional)
  requires: Cardiolipin synthetase (EC 2.7.8.-)
2 Phosphatidylglycerol ditetradecanoyl <=> Glycerol + Myristoylcardiolipin (B. subtilis) (rxn10335; conditional)
  requires: Cardiolipin synthetase (EC 2.7.8.-)
2 Phosphatidylglycerol dioctadecanoyl <=> Glycerol + Stearoylcardiolipin (B. subtilis) (rxn10336; conditional)
  requires: Cardiolipin synthetase (EC 2.7.8.-)
H+ [outside] + Acetoacetate [outside] <=> H+ [inside] + Acetoacetate [inside] (rxn05484; conditional)
  requires: Short chain fatty acids transporter
H+ [outside] + Butyrate [outside] <=> H+ [inside] + Butyrate [inside] (rxn05683; conditional)
  requires: Short chain fatty acids transporter
H+ [outside] + ocdca [outside] <=> H+ [inside] + ocdca [inside] (rxn10161; conditional)
  requires: Long-chain fatty acid transport protein
H+ [outside] + Palmitate [outside] <=> H+ [inside] + Palmitate [inside] (rxn10162; conditional)
  requires: Long-chain fatty acid transport protein
H+ [outside] + Myristic acid [outside] <=> H+ [inside] + Myristic acid [inside] (rxn10163; conditional)
  requires: Long-chain fatty acid transport protein
(R)-3-Hydroxybutanoate [outside] <=> (R)-3-Hydroxybutanoate [inside] (rxn12405; conditional)
  requires: D-beta-hydroxybutyrate permease

The pathway above is Fatty Acids, Lipids, and Isoprenoids.